BPSL1304 regulon
Burkholderia pseudomallei K96243, RegPrecise 3

Biological process: Sugar utilization
Regulator family: LacI
Regulator locus tag: BPSL1304
Regulog: BPSL1304 - Burkholderia
Regulator type: Transcription factor
Regulation mode: repressor
Size: 6 genes in 2 operons
Method: comparative genomics reconstruction; positions are relative to the first gene's start codon

Regulated operons:
- RSc1793-RSc1794-RSc1795. Site: CGACGAAAACGTTTACATCG at -34 (score 6.5). Genes: RSc1793 (BPSL1301): Predicted sugar ABC transporter, permease protein 2; RSc1794 (BPSL1300): Predicted sugar ABC transporter, ATP-binding protein; RSc1795 (BPSL1299): 3',5'-cyclic-nucleotide phosphodiesterase (EC 3.1.4.17).
- BPSL1304-RSc1791-RSc1792. Site: CGACGAAAACGTTTACACGC at -36 (score 6). Genes: BPSL1304: Predicted sugar utilization transcriptional regulator, LacI family; RSc1791 (BPSL1303): Predicted sugar ABC transporter, substrate-binding protein; RSc1792 (BPSL1302): Predicted sugar ABC transporter, permease protein 1.
